Ortholog: tubulin polyglutamylase TTLL15
KEGG ortholog K16610
Symbol: TTLL15
EC: 6.3.2.-

## Functional classification
KEGG Orthology (KO) > Brite Hierarchies > Protein families: signaling and cellular processes > Cytoskeleton proteins
Cytoskeleton proteins > Eukaryotic cytoskeleton proteins > Microtubules > Tubulin-binding proteins > Tubulin modification proteins > Tubulin polyglutamylases

## Genes in model organisms
Drosophila melanogaster (fruit fly): TTLL15
Caenorhabditis elegans (nematode): ttll-15

## References
Janke C et al. Tubulin polyglutamylase enzymes are members of the TTL domain protein family. Science 308:1758-62 (2005) PMID:15890843
